Automatic matches of the figure's words to Homo sapiens gene names (unchecked): HGF, CERK, IFNG, IL2, AN
Automatic matches of the figure's words to Mus musculus gene names (unchecked): Hgf, Cerk, Ifng, Il2, ras, da

Caption: Schematic presentation of the mechanism underlying RAS‐MAPK inhibition‐induced upregulation of CD73 expression in a subset of cancer cells lines. (A) CD73 expression is stimulated by strong activation of the RAS‐MAPK pathway through HGF activation of the RTK. (B) Exposure to MEKi in HCT116 and A549 cells decreases the expression of CD73. (C) Exposure to EGFR‐TKI in PC9 and MEKi in SKBr3, 4T1, CT26, and MC38 cells activates p38, which subsequently induces CD73 expression. (D) CD73 produced adenosine suppresses the cytotoxicity of both CD8+ and NK cells and induces polarization of M2 macrophages. (E) Co‐administration of anti‐CD73 antibodies and MEKis might accelerate the recruitment of innate immune cells to control tumor growth. RKT, receptor tyrosine kinase and HGF, hepatocyte growth factor.
Paper: Sustained compensatory p38 MAPK signaling following treatment with MAPK inhibitors induces the immunosuppressive protein CD73 in cancer: combined targeting could improve outcomes. Mikkel G. Terp, et al. Mol Oncol. 2021 Dec;15(12):3299-3316. PMC8637576, F6
Pathway figure: Sustained compensatory p38 MAPK signaling following treatment with MAPK inhibitors induces the immunosuppressive protein CD73 in cancer: combined targeting could improve outcomes
